# GALR3+GPR151
Organism: Homo sapiens

Ligands in cell-cell communication lists:
1. GAL (Galanin peptides): listed by OmniPath ligrecextra
2. GALP (Galanin-like peptide): listed by OmniPath ligrecextra
3. SPX (Spexin): listed by OmniPath ligrecextra